Reaction: ATP + Coenzyme A + Sinapate <-> Diphosphate + AMP + Sinapoyl-CoA (SABIO-RK)

Arabidopsis thaliana: Acid--thiol ligases (EC 6.2.1), 4CLL4 (P0C5B6). Source: Jasmonates meet fatty acids: functional analysis of a new acyl-coenzyme A synthetase family from Arabidopsis thaliana (PMID 18267944).
  - Sinapate + Coenzyme A + ATP => Diphosphate + Sinapoyl-CoA + AMP; rate law Michaelis-Menten; recombinant; pH 7.5; concentration(Sinapate) 4e-06 to 0.0016 M, kcat 0.12 ± 0.04 s^-1, Km(Sinapate) 0.000182 ± 2.9e-05 M, concentration(ATP) 0.005 M, concentration(Coenzyme A) 0.0005 M, concentration(unknown compound) 0.002 to 0.008 mg/ml, kcat/Km(Sinapate) 660 M^-1 s^-1
Arabidopsis thaliana: 4-coumarate---CoA ligase (EC 6.2.1.12).
  - Sinapate + ATP + Coenzyme A => Sinapoyl-CoA + AMP + Diphosphate; rate law Michaelis-Menten; recombinant; pH 7.8, 30 °C; Km(Sinapate) 0.000136 ± 5.5e-05 M, concentration(unknown compound) 0.002 to 0.2 mg/ml, concentration(Coenzyme A) 0.0003 M, Vmax 1.2e-05 ± 5e-06 katal g^-1, concentration(ATP) 0.005 M
  - Coenzyme A + ATP + Sinapate => AMP + Sinapoyl-CoA + Diphosphate; rate law Michaelis-Menten; recombinant; pH 7.8, 30 °C; concentration(ATP) 0.005 M, Km(Sinapate) 2.3e-05 ± 8e-06 M, Vmax 8.3e-05 ± 1.3e-05 katal g^-1, concentration(unknown compound) 0.002 to 0.2 mg/ml, concentration(Coenzyme A) 0.0003 M
Arabidopsis thaliana: 4-coumarate---CoA ligase (EC 6.2.1.12), 4CL4 (Q9LU36). Source: The 4-coumarate:CoA ligase gene family in Arabidopsis thaliana comprises one rare, sinapate-activating and three commonly occurring isoenzymes (PMID 14769935).
  - Sinapate + ATP + Coenzyme A => AMP + Diphosphate + Sinapoyl-CoA; recombinant; specific enz. activity 0.000105 mol s^-1 g^-1, Vmax/Km(Sinapate) 6.7 l g^-1 s^-1, Km(Sinapate) 2e-05 M